Regulon: IscR regulon
Organism: Caulobacter sp. K31
Source: RegPrecise 3
Regulator type: Transcription factor
Regulation mode: activator (repressor)
Size: 10 genes in 1 operons
Method: comparative genomics reconstruction; positions are relative to the first gene's start codon
Biological process: Iron-sulfur cluster biogenesis
Effector: Iron-sulfur cluster redox state
Regulator family: Rrf2
Regulator locus tag: Caul_2586
Regulog: IscR - Caulobacterales

Regulated operons:
- iscR-iscS-sufB-Caul_2589-Caul_2590-sufC-sufD-sufS-sufT-sufA. Site: ATACTTGACCGCTGCGCTTGGTCTT at -137 (score 8.4). Genes: iscR (Caul_2586): Iron-sulfur cluster regulator IscR; iscS (Caul_2587): Cysteine desulfurase (EC 2.8.1.7), IscS subfamily; sufB (Caul_2588): Iron-sulfur cluster assembly protein SufB; Caul_2589: Hypothetical protein; Caul_2590: Hypothetical protein; sufC (Caul_2591): Iron-sulfur cluster assembly ATPase protein SufC; sufD (Caul_2592): Iron-sulfur cluster assembly protein SufD; sufS (Caul_2593): Cysteine desulfurase (EC 2.8.1.7), SufS subfamily; sufT (Caul_2594): Iron sulfur cluster assembly protein SufT; sufA (Caul_2595): Iron binding protein SufA for iron-sulfur cluster assembly.
